Pathway: Nitrogen metabolism
Organism: Salinispora arenicola (strain CNS-205)

Class: Nitrogen metabolism

Member: Peroxynitrite isomerase, gene Sare_0373, UniProt A8LZD6, EC 5.99.-.-
  peroxynitrite => nitrate [RHEA:63116]
  Cofactors: heme b
  Function: Heme-binding protein able to scavenge peroxynitrite and to protect free L-tyrosine against peroxynitrite-mediated nitration, by acting as a peroxynitrite isomerase that converts peroxynitrite to nitrate. Therefore, this protein likely plays a role in peroxynitrite sensing and in the detoxification of reactive nitrogen and oxygen species (RNS and ROS, respectively). Is able to bind nitric oxide (NO) in vitro, but may act as a sensor of peroxynitrite levels in vivo.
  Evidence for the pathway: by sequence model
